MNXR107104: R01637

Reaction: 3,4-dihydroxybenzoate = 3,4,5-trihydroxybenzoate
Not balanced or not checked.

The same reaction in each source database:
- KEGG R01637: 3,4-Dihydroxybenzoate <=> Gallate
- ModelSEED rxn01198 (R01637): Protocatechuate = Gallate
